Pathway figure: IQGAP1 regulates cell homeostasis through mTORC1
Paper: A conserved role of IQGAP1 in regulating TOR complex 1. Yemsrach K. Tekletsadik, et al. J Cell Sci. 2012 Apr 15;125(8):2041-2052. PMC3360921, Fig. 8
Text mining of the figure suggests these Homo sapiens genes: EGF, CDC42, MTOR, AKT1, IQGAP1

Caption: IQGAP1 regulates cell homeostasis through mTORC1. A model depicting the action of IQGAP1 in coupling cell growth and division through a previously unidentifed CDC42-mTORC1–S6K1–Akt1 pathway in response to nutrient or mitogenic signal. Black arrows and lines denote previously identified regulation of cell size by IQGAP1 and a known mTORC1–S6K1 negative feedback loop (NFL), and red arrows and lines denote new finings in this study. In closed conformation, IQGAP1 enhances insulin secretion, protein synthesis and cell growth (; ) through mTORC1–S6K1. In open conformation IQGAP1-P promotes cell division and proliferation () through IQGAP1 S1443-P↑, mTORC1 and S6K1↓, and Akt1 S473-P↑ and suppresses differentiation and/or apoptosis by attenuating ERK1/2 and GSK3α/β. IQGAP1 attenuates S6K1 T389-P activity to enhance Akt1 S473-P activity, which in turn activates mitosis where IQGAP1 has a role in cell abscission. Thus IQGAP1 may act like a rheostat to modulate the NFL of S6K1 T389-P→Akt1 S473-P and maintain cell homeostasis, dysregulation of which could underlie tumorigenesis and/or aberrant insulin signaling in diabetes.
